A biochemical reaction

[Equation]
S-Adenosyl-L-methionine + dTDP-4-(methylamino)-2,3,4,6-tetradeoxy-D-glucose <=> S-Adenosyl-L-homocysteine + dTDP-D-forosamine

[Compounds]
- S-Adenosyl-L-methionine (C00019, C15H22N6O5S)
- S-Adenosyl-L-homocysteine (C00021, C14H20N6O5S)
- dTDP-D-forosamine (C18034, C18H31N3O12P2)
- dTDP-4-(methylamino)-2,3,4,6-tetradeoxy-D-glucose (C21395, C17H29N3O12P2)

[Substrate-product pairs]
- dTDP-D-forosamine / dTDP-4-(methylamino)-2,3,4,6-tetradeoxy-D-glucose (RC03440)

Name of this reaction: S-adenosyl-L-methionine:dTDP-4-(methylamino)-2,3,4,6-tetradeoxy-alpha-D-erythro-hexopyranose N-methyltransferase
KEGG reaction R11453

[Enzymes]
- dTDP-4-amino-2,3,4,6-tetradeoxy-D-glucose N,N-dimethyltransferase (EC 2.1.1.324)

[Orthologs]
- dTDP-4-amino-2,3,4,6-tetradeoxy-D-glucose N,N-dimethyltransferase (spnS, K13330)

[Comment]
- the second step of two-step reaction (see R08932, 11452+R11453)

[Cross-references]
- RHEA: 49159
